A biosynthetic gene cluster
Organism: Cladonia macilenta KoLRI003786 (NCBI taxon 1353983)
Biosynthetic class: PKS
Locus: AUPP01000053.1, positions 77631-97058. Evidence linking the locus to the compound: Gene expression correlated with compound production
Annotation: completeness unknown, quality questionable, entry retired (Missing gene annotations).

References: PMID 34065383, doi:10.3390/jof7050398

This cluster makes biruloquinone (MIBiG BGC0002243).

Compounds
- biruloquinone: SMILES COC1=C(O)C2=C3C(=C1)OC(=O)C1=C3C(=C(O)C=C1C)C(=O)C2=O; database ids npatlas:NPA033455